Ethosuximide
Mus musculus, Comparative Toxicogenomics Database, MeSH D005013

Interactions in context:
- Ethosuximide inhibits the reaction [[KCNJ3 protein binds to KCNJ6 protein] which results in increased transport of Potassium] (PMID 18977371)

Effects on cell and tissue processes:
- Ethosuximide inhibits the reaction [[9-cis-retinal results in increased cellular response to high light intensity] which results in increased cell death], in Photoreceptor Cells, Cell Line (PMID 24519941)
